MNXR198790: S-adenosyl-L-methionine:8-demethyl-8-(methylamino)riboflavin N-methyltransferase

Reaction: S-adenosyl-L-homocysteine + roseoflavin + 2 H(+) = S-adenosyl-L-methionine + 8-demethyl-8-(methylamino)riboflavin
Mass and charge balanced.
Compounds:
- S-adenosyl-L-homocysteine (MNXM1102167; chebi:57856), C14H20N6O5S, charge 0, SMILES NC1=NC=NC2=C1N=CN2[C@@H]1O[C@H](CSCC[C@H]([NH3+])C(=O)[O-])[C@@H](O)[C@H]1O
- roseoflavin (MNXM12900; chebi:136521), C18H22N5O6, charge -1, SMILES CC1=CC2=C(C=C1N(C)C)N(C[C@H](O)[C@H](O)[C@H](O)CO)C1=NC(=O)[N-]C(=O)C1=N2
- H(+) (MNXM1; mnx:PROTON), H, charge 1, SMILES [H+]
- S-adenosyl-L-methionine (MNXM1363767; chebi:59789), C15H23N6O5S, charge 1, SMILES C[S+](CC[C@H]([NH3+])C(=O)[O-])C[C@H]1O[C@@H](N2C=NC3=C2N=CN=C3N)[C@H](O)[C@@H]1O
- 8-demethyl-8-(methylamino)riboflavin (MNXM1364350; chebi:137340), C17H21N5O6, charge 0, SMILES CNC1=CC2=C(C=C1C)N=C1C(=O)NC(=O)N=C1N2C[C@H](O)[C@H](O)[C@H](O)CO
EC numbers: 2.1.1.343 (8-amino-8-demethylriboflavin N,N-dimethyltransferase)

The same reaction in each source database:
- KEGG R11780 (S-adenosyl-L-methionine:8-demethyl-8-(methylamino)riboflavin N-methyltransferase): S-Adenosyl-L-methionine + 8-Demethyl-8-(methylamino)riboflavin <=> S-Adenosyl-L-homocysteine + Roseoflavin
- ModelSEED rxn47131: S-Adenosyl-L-methionine + 8-demethyl-8-(methylamino)riboflavin = S-Adenosyl-homocysteine + H+ + 8-demethyl-8-(dimethylamino)riboflavin
